superpathway of coenzyme A biosynthesis II (plants)

Organisms with evidence: Arabidopsis thaliana col, Datura inoxia, Hordeum vulgare, Lotus japonicus
Source: MetaCyc
The source copy stores no step order; order and directions below are inferred from shared metabolites.

Reaction steps:
1. coenzyme A + propanoate + ATP => propanoyl-CoA + diphosphate + AMP (EC 6.2.1.17; PROPIONATE--COA-LIGASE-RXN)
   enzyme: propionyl-CoA synthetase [Escherichia coli], encoded by prpE (b0335); located in cytosol
   enzyme: propanoate:CoA ligase (AMP-forming) [Escherichia coli], encoded by acs (b4069); cofactors: Mg2+; located in cytosol
   enzyme: propanoate:CoA ligase (AMP-forming) [Cupriavidus necator], encoded by acsA (H16_A2525)
   enzyme: propionate-CoA ligase [Salmonella enterica], encoded by prpE (STM0371); activated by Mg2+ (allosteric); inhibited by adenosine 5'-propyl phosphate
2. propanoyl-CoA + an oxidized electron-transfer flavoprotein + H+ => acryloyl-CoA + a reduced electron-transfer flavoprotein (EC 1.3.8.1; PROPCOASYN-RXN)
   no enzyme is linked to this step in the database
3. acryloyl-CoA + H2O <=> 3-hydroxypropanoyl-CoA (EC 4.2.1.116; RXN-6383)
   enzyme: 3-hydroxypropionyl-CoA dehydratase, gene not recorded (protein propionyl-CoA synthase subunit)
   enzyme: D-specific acryloyl-CoA hydratase [Candida albicans SC5314], encoded by FOX2 (A0A1D8PJ13); located in peroxisome
   enzyme: 3-hydroxypropionyl-CoA dehydratase [Metallosphaera sedula], encoded by Msed_2001
   enzyme: 3-hydroxypropionyl-CoA dehydratase [Chloroflexus aurantiacus], encoded by pcs (Q8VRG6)
4. 3-hydroxypropanoyl-CoA + H2O => H+ + 3-hydroxypropanoate + coenzyme A (EC 3.1.2.4; RXN-6384)
   enzyme: 3-hydroxypropanonyl-CoA hydrolase [Candida albicans SC5314], encoded by EHD3 (Q5AI24); located in mitochondrion
5. 3-hydroxypropanoate + NAD+ <=> 3-oxopropanoate + NADH + H+ (EC 1.1.1.59; 3-HYDROXYPROPIONATE-DEHYDROGENASE-RXN)
   enzyme: 3-hydroxypropionate dehydrogenase [Halomonas sp. HTNK1], encoded by dddA (C8YX89)
   enzyme: 3-hydroxypropanonate dehydrogenase [Candida albicans SC5314], encoded by HPD1 (A0A1D8PQ07); located in mitochondrion
   enzyme: 3-hydroxypropionate dehydrogenase [Ureibacillus massiliensis], encoded by pydE (A0A0A3J5T1)
6. L-alanine + 3-oxopropanoate <=> pyruvate + β-alanine (EC 2.6.1.18; 2.6.1.18-RXN)
   enzyme: β-alanine transaminase, gene not recorded; cofactors: pyridoxal 5'-phosphate; inhibited by p-chloromercuribenzoate
   enzyme: β-alanine aminotransferase, gene not recorded
7. a 5,10-methylenetetrahydrofolate + 3-methyl-2-oxobutanoate + H2O <=> 2-dehydropantoate + a tetrahydrofolate (EC 2.1.2.11; 3-CH3-2-OXOBUTANOATE-OH-CH3-XFER-RXN)
   enzyme: ketopantoate hydroxymethyltransferase [Arabidopsis thaliana], encoded by PANB1 (At2g46110); located in mitochondrion
   enzyme: 3-methyl-2-oxobutanoate hydroxymethyltransferase [Saccharomyces cerevisiae], encoded by ECM31 (YBR176W)
   enzyme: ketopantoate hydroxymethyltransferase, gene not recorded
   enzyme: 3-methyl-2-oxobutanoate hydroxymethyltransferase [Escherichia coli], encoded by panB (b0134); cofactors: Mg2+; inhibited by 5,6,7,8-tetrahydrofolate, D-valine, coenzyme A, formaldehyde, L-valine, isovalerate, pyruvate, 3-methyl-2-butanone, (R)-pantoate, (R)-pantothenate; located in cytosol
   enzyme: 3-methyl-2-oxobutanoate hydroxymethyltransferase [Arabidopsis thaliana], encoded by PANB2; located in mitochondrion
8. 2-dehydropantoate + NADPH + H+ => (R)-pantoate + NADP+ (EC 1.1.1.169; 2-DEHYDROPANTOATE-REDUCT-RXN)
   enzyme: 2-dehydropantoate 2-reductase [Escherichia coli], encoded by ilvC (b3774); located in cytosol
   enzyme: 2-dehydropantoate 2-reductase [Francisella tularensis], encoded by panG (Q5NF59)
   enzyme: 2-dehydropantoate 2-reductase [Escherichia coli], encoded by panE (b0425); inhibited by NADP+ (competitive), (R)-pantoate (noncompetitive); located in cytosol
9. β-alanine + (R)-pantoate + ATP => H+ + (R)-pantothenate + diphosphate + AMP (EC 6.3.2.1; PANTOATE-BETA-ALANINE-LIG-RXN)
   enzyme: pantoate:β-alanine ligase [Lotus japonicus], encoded by PANC (O24035); activated by palmitate; inhibited by (R)-pantoate (uncompetitive)
   enzyme: pantoate:β-alanine ligase [Arabidopsis thaliana], encoded by PANC (At5g48840); located in cytosol
   enzyme: pantoate β-alanine ligase [Saccharomyces cerevisiae], encoded by PAN6 (YIL145C)
   enzyme: pantothenate synthetase [Escherichia coli], encoded by panC (b0133); cofactors: K+, Mg2+; inhibited by 3,3-dimethyl-2-oxobutyric acid 5-(6-aminopurin-9-yl)-3,4-dihydroxytetrahydrofuran-2-ylmethyl ester (competitive); located in cytosol
   follows step 6
10. (R)-pantothenate + ATP => H+ + (R)-4'-phosphopantothenate + ADP (EC 2.7.1.33; PANTOTHENATE-KIN-RXN)
   enzyme: pantothenate kinase [Escherichia coli], encoded by coaA (b3974); cofactors: Mg2+; inhibited by N-heptylpantothenamide (competitive), coenzyme A (competitive), N-pentylpantothenamide (competitive); located in cytosol
   enzyme: pantothenate kinase [Helicobacter pylori], encoded by coaX (HP_0862); located in cytosol
   enzyme: pantothenate kinase [Homo sapiens], encoded by PANK3 (Q9H999), PANK2 (Q9BZ23), PANK4 (Q9NVE7), PANK1 (Q8TE04)
   enzyme: pantothenate kinase [Arabidopsis thaliana], encoded by AtPANK2 (At4g32180), AtPANK1
   enzyme: pantothenate kinase, gene not recorded (protein pantothenate kinase 1)
   enzyme: pantothenate kinase [Saccharomyces cerevisiae], encoded by CAB1 (YDR531W)
11. (R)-4'-phosphopantothenate + L-cysteine + ATP => H+ + (R)-4'-phosphopantothenoyl-L-cysteine + diphosphate + AMP (EC 6.3.2.51; RXN66-555)
   enzyme: phosphopantothenate--cysteine ligase (ATP) [Homo sapiens], encoded by PPCS (Q9HAB8)
   enzyme: phosphopantothenoylcysteine synthetase [Arabidopsis thaliana], encoded by PPCS1 (At1g12350)
   enzyme: phosphopantothenate-cysteine ligase [Saccharomyces cerevisiae], encoded by CAB2 (YIL083C)
12. H+ + (R)-4'-phosphopantothenoyl-L-cysteine => 4'-phosphopantetheine + CO2 (EC 4.1.1.36; P-PANTOCYSDECARB-RXN)
   enzyme: phosphopantothenoylcysteine decarboxylase, gene not recorded
   enzyme: phosphopantothenoylcysteine decarboxylase [Saccharomyces cerevisiae], encoded by CAB3 (YKL088W) + VHS3 (YOR054C) + SIS2 (YKR072C)
   enzyme: phosphopantothenoylcysteine decarboxylase [Homo sapiens], encoded by PPCDC (MDS018)
   enzyme: 4'-phosphopantothenoylcysteine decarboxylase [Escherichia coli], encoded by dfp (b3639); cofactors: FMN; located in cytosol
   enzyme: phosphopantothenoylcysteine decarboxylase [Arabidopsis thaliana], encoded by AtCoaC
13. H+ + 4'-phosphopantetheine + ATP => 3'-dephospho-CoA + diphosphate (EC 2.7.7.3; PANTEPADENYLYLTRAN-RXN)
   enzyme: pantetheine-phosphate adenylyltransferase [Escherichia coli], encoded by coaD (b3634); cofactors: Mg2+; inhibited by coenzyme A (competitive); located in cytosol
   enzyme: 4'-phosphopantetheine adenylyltransferase, gene not recorded
   enzyme: 4'-phosphopantotheine adenylyltransferase [Homo sapiens], encoded by COASY (PSEC0106)
   enzyme: pantetheine-phosphate adenylyltransferase [Saccharomyces cerevisiae], encoded by CAB4 (YGR277C)
   enzyme: 4'-phosphopantotheine adenylyltransferase [Arabidopsis thaliana], encoded by AtCoaD
14. 3'-dephospho-CoA + ATP => coenzyme A + ADP + H+ (EC 2.7.1.24; DEPHOSPHOCOAKIN-RXN)
   enzyme: dephospho-CoA kinase [Saccharomyces cerevisiae], encoded by CAB5 (YDR196C)
   enzyme: dephospho-CoA kinase [Homo sapiens], encoded by COASY (PSEC0106)
   enzyme: dephospho-CoA kinase [Escherichia coli], encoded by coaE (b0103); located in cytosol
   enzyme: dephospho-CoA kinase, gene not recorded
   enzyme: dephospho-CoA kinase [Arabidopsis thaliana], encoded by AtCoaE

Genes (45): prpE, acs, acsA, FOX2, Msed_2001, pcs, EHD3, dddA, HPD1, pydE, PANB1, ECM31, panB, PANB2, ilvC, panG, panE, PANC, PAN6, panC, coaA, coaX, PANK3, PANK2, AtPANK2, PANK4, PANK1, CAB1, AtPANK1, PPCS, PPCS1, CAB2, CAB3, VHS3, SIS2, PPCDC, dfp, AtCoaC, coaD, COASY, CAB4, AtCoaD, CAB5, coaE, AtCoaE

Identifier: PWY-4221
Pathway class: Coenzyme A Biosynthesis
Sub-pathways: coenzyme A biosynthesis I (bacteria)
Expected taxonomic range: Viridiplantae
Key reactions: phosphopantothenate--cysteine ligase (ATP); beta-alanine transaminase
References: PMID 12860978, 16415216, 12614618

Summary:
General Background

Coenzyme A (CoA) is a cofactor of ubiquitous occurrence in plants, bacteria, and animals needed in a large number of enzymatic reactions central to intermediary metabolism, including the oxidation of fatty acids, carbohydrates, and amino acids. Coenzyme A is the common acyl carrier in prokaryotic and eukaryotic cells required for a multitude of reactions for both biosynthetic and degradative pathways amongst others forming derivatives that are key intermediates in energy metabolism [PMID 16415216].

Pantothenate (vitamin B5) is the universal precursor for the synthesis of the 4'-phosphopantetheine moiety of CoA and of acyl carrier proteins. Only plants and microorganisms can synthesize pantothenate de novo. In contrast to the bacterial biosynthesis of pantothenate (phosphopantothenate biosynthesis I), plant pathways for pantothenate formation are incomplete.

Coenzyme A (CoA), derived from pantothenate is a cofactor of ubiquitous occurrence in plants, bacteria and animals needed in a large number of enzymatic reactions central to intermediary metabolism, including the oxidation of fatty acids, carbohydrates, and amino acids.

About This Pathway

Feeding studies in Pisum sativum leaf discs support the existence of a similar biosynthesis pathway of pantothenate via pantoate: when fed with [14C]valine, the radiolabel was incorporated into α-oxoisovalerate, oxopantoate and pantoate [Jones94a]. The last enzyme of the pathway: pantothenate synthetase catalyzes the formation of pantothenate from pantoate and β-alanine. The origin of plant β-alanine is uncertain but appears to be different from that of bacteria which synthesize it from L-aspartate. Instead plants seem to produce β-alanine from a variety of other sources, like polyamines, uracil and propionate (see β-alanine biosynthesis II).

The biosynthesis of CoA is carried out from pantothenate in five enzymatic steps. All of the enzymes involved have been recently identified in Arabidopsis thaliana and the metabolic sequence confirmed in vitro by combining the recombinant enzymes [PMID 12860978].

Pantothenate kinase, the enzyme catalyzing the first step, phosphorylates 4'-phosphopantothenate to 4'-phosphopantothenate followed by the addition of cysteine resulting in the formation of (R)-4'-phospho-N-pantothenoylcysteine (PPC). PPC is decarboxylated in the next reaction to 4'-phosphopantetheine and then in two successive reactions converted to CoA by the enzymatic action of 4'-phosphopantetheine adenylyltransferase and dephospho-CoA kinase [PMID 12860978] [PMID 12614618]. The reactions in the biosynthetic route towards CoA parallel the reaction sequence obtained in bacteria but differ regarding the functionality of the involved enzymes. In plants every step is catalyzed by single monofunctional enzymes, whereas in bacteria and mammals bifunctional enzymes are employed [PMID 16415216].
